MNXR175098: xenobiotic-transporting ATPase

Reaction: H(+) [side 1] + ADP [side 1] + neomycin B [side 2] + phosphate [side 1] = ATP [side 1] + neomycin B [side 1] + H2O [side 1]
Mass and charge balanced. Transport between compartments.
EC numbers: 3.6.3.44 (Transferred entry: 7.6.2.2)

The same reaction in each source database:
- ModelSEED rxn18796 (xenobiotic-transporting ATPase; 3.6.3.44-RXN.ce.metaexp.CPD-14142_CPD-14142; ATP phosphohydrolase (steroid-exporting); ATP phosphohydrolase (xenobiotic-exporting); MDR protein; P-glycoprotein; PDR protein; multidrug-resistance protein; pleiotropic-drug-resistance protein; steroid-transporting ATPase): H2O [inside] + ATP [inside] + Neomycin B [inside] = ADP [inside] + Phosphate [inside] + H+ [inside] + Neomycin B [outside]
